Histidine metabolism in Escherichia coli O157:H7 str. Sakai
Subsystem of iECs_1301, a genome-scale metabolic model of Escherichia coli O157:H7 str. Sakai. It holds 1 reaction.

reaction | equation | compartment | EC | gene rule | PMID
URCN: Urocanase | H2O + Urocanate => 4-Imidazolone-5-propanoate | cytosol | 4.2.1.49 | - | - Closed in the default model.